Pathway: IMP biosynthesis via salvage pathway
Organism: Methanohalophilus mahii (strain ATCC 35705 / DSM 5219 / SLP)

Class: Purine metabolism

Sub-pathway: IMP from hypoxanthine
Step 1 of 1: Hypoxanthine/guanine phosphoribosyltransferase, gene hpt (Mmah_1740), UniProt D5E7U7, EC 2.4.2.8
  IMP + diphosphate = hypoxanthine + 5-phospho-alpha-D-ribose 1-diphosphate [RHEA:17973]
  GMP + diphosphate = guanine + 5-phospho-alpha-D-ribose 1-diphosphate [RHEA:25424]
  Location: Cytoplasm
  Function: Catalyzes a salvage reaction resulting in the formation of IMP that is energically less costly than de novo synthesis.
  Evidence for the pathway: by sequence model
